Organisms with evidence: Pyricularia oryzae, Oryza sativa, Solanum tuberosum
Source: MetaCyc

Steps:
1. (-)-jasmonate + oxygen + NADPH + H+ => trans-tuberonic acid + NADP+ + H2O (EC 1.14.13.228)
   enzyme: jasmonic acid 12-monooxygenase [Magnaporthe oryzae], encoded by ABM (L7JD56)
2. UDP-α-D-glucose + trans-tuberonic acid => trans-tuberonic acid glucoside + UDP + H+ (EC 2.4.1.-)
   enzyme: tuberonic acid glucosyltransferase, gene not recorded
   enzyme: salicylic acid glucosyltransferase, gene not recorded
   enzyme: tuberonic acid glucosyltransferase [Oryza sativa], encoded by SGT
   enzyme: tuberonic acid glucosyltransferase [Solanum tuberosum], encoded by TAG

Genes (3): ABM, SGT, TAG

Pathway name: tuberonate glucoside biosynthesis

Identifier: PWY-6297
Pathway class: Glycosylation; Metabolite Inactivation
Expected taxonomic range: Viridiplantae
Expected taxonomic range: Viridiplantae
